Malate-Aspartate Shuttle
Source: PathBank, through Pathway Commons. Organism: Homo sapiens.
Pathway Commons derived these pairs by rule from the database's reactions. Any PMIDs belong to those reactions, and may not test the pair.

Binary relations derived from the pathway's reactions:
- GOT2 catalyses a step that precedes the step catalysed by MDH2 [PMID 3346220, 6930651, 9933076, 15565635, 15758220]; SLC25A11 [PMID 754189, 1973834, 3346220, 4052435, 4687397, 6930651 and 8 more]; SLC25A12 [PMID 754189, 1973834, 3346220, 4052435, 6930651, 10369257 and 14 more].
- MDH2 catalyses a step that precedes the step catalysed by GOT2 [PMID 3346220, 4052435, 6930651, 9792106, 9933076, 12660328 and 10 more]; SLC25A11 [PMID 9933076, 14598172, 15565635].
- SLC25A11 catalyses a step that precedes the step catalysed by GOT2 [PMID 754189, 1973834, 3346220, 6930651, 14598172, 15189131 and 1 more].
- SLC25A12 catalyses a step that precedes the step catalysed by GOT2 [PMID 754189, 1973834, 3346220, 4052435, 6930651, 10369257 and 11 more].
- Each of hydron, NAD(+), NADH, malic acid is consumed under control of MDH2.
- Each of L-glutamic acid, L-aspartic acid, 2-oxoglutaric acid is consumed under control of GOT2.
- oxaloacetic acid is consumed under control of GOT2, MDH2.
- Each of hydron, NADH is used to produce NAD(+), malic acid.
- Each of NAD(+), malic acid is used to produce NADH, hydron, oxaloacetic acid.
- L-glutamic acid is used to produce 2-oxoglutaric acid, L-aspartic acid.
- Each of L-aspartic acid, 2-oxoglutaric acid is used to produce L-glutamic acid, oxaloacetic acid.
- oxaloacetic acid is used to produce 2-oxoglutaric acid, L-aspartic acid, NAD(+), malic acid.
- GOT2 controls production of 2-oxoglutaric acid, L-aspartic acid, L-glutamic acid, oxaloacetic acid.
- MDH2 controls production of NAD(+), NADH, hydron, malic acid, oxaloacetic acid.
- hydron reacts with NADH, oxaloacetic acid.
- NAD(+) reacts with malic acid.
- Each of L-glutamic acid, NADH reacts with oxaloacetic acid.
- L-aspartic acid reacts with 2-oxoglutaric acid.
- SLC25A11 controls transport of the chemical 2-oxoglutaric acid, malic acid.
- SLC25A12 controls transport of the chemical L-aspartic acid, L-glutamic acid.

Genes (4): GOT2, MDH2, SLC25A11, SLC25A12
Small molecules (8): 2-oxoglutaric acid; L-aspartic acid; L-glutamic acid; NAD(+); NADH; hydron; malic acid; oxaloacetic acid